ESYT1-ESYT3 complex
Homo sapiens, CORUM

Functions: endoplasmic reticulum
Cell line: HeLa cells
Purification: coimmunoprecipitation
Reference: PMID 23791178

Subunits (2):
- ESYT3 (extended synaptotagmin 3): Extended synaptotagmin-3
- ESYT1 (extended synaptotagmin 1): Extended synaptotagmin-1
